Compound: D-Alanyl-D-alanine
KEGG compound C00993
Also called: D-Ala-D-Ala

Properties
* Formula: C6H12N2O3
* Exact mass: 160.0848
* Mol weight: 160.17

Reactions
* ATP + 2 D-Alanine <=> ADP + Orthophosphate + D-Alanyl-D-alanine (R01150, EC 6.3.2.4)
* ATP + UDP-N-acetylmuramoyl-L-alanyl-gamma-D-glutamyl-L-lysine + D-Alanyl-D-alanine <=> ADP + Orthophosphate + UDPMurNAc(oyl-L-Ala-D-gamma-Glu-L-Lys-D-Ala-D-Ala) (R04573, EC 6.3.2.10)
* ATP + UDP-N-acetylmuramoyl-L-alanyl-gamma-D-glutamyl-meso-2,6-diaminopimelate + D-Alanyl-D-alanine <=> ADP + Orthophosphate + UDP-N-acetylmuramoyl-L-alanyl-D-glutamyl-6-carboxy-L-lysyl-D-alanyl-D-alanine (R04617, EC 6.3.2.10)
* D-Alanyl-D-alanine + H2O <=> 2 D-Alanine (R07651, EC 3.4.13.22)

Pathways
* D-Amino acid metabolism (map00470)
* Peptidoglycan biosynthesis (map00550)
* Metabolic pathways (map01100)
* Vancomycin resistance (map01502)

Classification
* Compounds with biological roles > Peptides > Peptides > Dipeptides

Cross-references
* CAS: 923-16-0
* PubChem: 4239
* ChEBI: 16576
* KNApSAcK: C00019576
* NIKKAJI: J80.011B
